Glycogen biosynthesis in Anaeromyxobacter sp. (strain K)

Class: Glycan biosynthesis

Member: Glycogen synthase, gene glgA (AnaeK_0142), UniProt B4ULD8, EC 2.4.1.21
  [(1->4)-alpha-D-glucosyl](n) + ADP-alpha-D-glucose = [(1->4)-alpha-D-glucosyl](n+1) + ADP + H(+) [RHEA:18189]
  Evidence for the pathway: by sequence model
Member: Glucose-1-phosphate adenylyltransferase, gene glgC (AnaeK_0107), UniProt B4ULA3, EC 2.7.7.27
  alpha-D-glucose 1-phosphate + ATP + H(+) = ADP-alpha-D-glucose + diphosphate [RHEA:12120]
  Evidence for the pathway: by sequence model
